MNXR161182: Phospholipid: diacylglycerol acyltransferase (16:1(9Z)/20:4(5Z,8Z,11Z,14Z)/20:4(5Z,8Z,11Z,14Z))

Reaction: 1,2-Diacyl-sn-glycerol(16:1(9Z)/20:4(5Z,8Z,11Z,14Z)) (MNXM1091528) + Phosphatidylcholine(16:1(9Z)/20:4(5Z,8Z,11Z,14Z)) (MNXM1093743) = 1-16:1(9Z)-2-lysophosphatidylcholine (MNXM1091650) + Triacylglycerol (16:1(9Z)/20:4(5Z,8Z,11Z,14Z)/20:4(5Z,8Z,11Z,14Z)) (MNXM1094201)
Not balanced or not checked.

The same reaction in each source database:
- BiGG PLDAGAT_HDE_ARA_ARA_PC_3_c (Phospholipid: diacylglycerol acyltransferase (16:1(9Z)/20:4(5Z,8Z,11Z,14Z)/20:4(5Z,8Z,11Z,14Z))): 1-16:1(9Z)-2-lysophosphatidylcholine + Triacylglycerol (16:1(9Z)/20:4(5Z,8Z,11Z,14Z)/20:4(5Z,8Z,11Z,14Z)) = Phosphatidylcholine(16:1(9Z)/20:4(5Z,8Z,11Z,14Z)) + 1,2-Diacyl-sn-glycerol(16:1(9Z)/20:4(5Z,8Z,11Z,14Z))
